Lungs and gut are exposed to environmental substances and pathogens
Epidemic and pandemic viral infections: impact on tuberculosis and the lung. Catherine Wei Min Ong, et al. Eur Respir J. 2020 Oct;56(4):2001727. PMC7527651, F1

The lungs and gut are exposed to environmental substances and pathogens. The early protection response to respiratory viruses includes mucus, surfactants and antiviral peptides that can prevent initial attachment and viral entry. Respiratory viruses enter via the respiratory epithelium. Epithelial cells have a key role in initiating the immune response by recognising viral components (pathogen-associated molecular patterns (PAMPs)) via Toll-like receptors (TLRs) and intracellular receptors. These cellular sensors trigger a signalling cascade resulting in the upregulation of type I and III interferon (IFN) and the inflammatory response. This leads to differentiation of dendritic cells that mediate the induction of the adaptive immunity and promote the recruitment of innate immunity cells, in particular neutrophils and natural killer (NK) cells. NK cells have the ability to kill virus-infected cells via perforin–granzyme-dependent mechanisms or by the Fas–Fas ligand pathway. Moreover, alveolar macrophages, recruited monocytes and macrophages as well as dendritic cells pick pathogen components and contribute to the immune response. All of these cells produce cytokines and chemokines that are important for the establishment of the adaptive responses and of the antiviral state. The adaptive response to respiratory viruses is mediated by both T- and B-cell compartments. T-cells contribute to the generation of the B-cell response. B-cells produce antibodies that may neutralise the respiratory viruses directly by binding to viral surface proteins that are essential for entry of the virus into host cells or through the ligation of Fc receptors to trigger the complement cascade and antibody-dependent cell-mediated cytotoxicity. Antibodies are in the form of IgA, mainly in the upper respiratory tract, or IgG, in the lower respiratory tract. Viral clearance is also mediated by CD8+-specific T-cells with cytolytic activity. The protective antiviral T-cell response is mainly mediated by IFN-γ production and is therefore biased toward a T-helper cell (Th) 1 response, whereas other T-cell subsets such as Th2 cells and Th17 cells play a minor role and they may be responsible for lung tissue damage. Moreover, regulatory mechanisms adopted by T-cells such as interleukin (IL)-10 secretion, or upregulation of inhibitory receptors such as programmed cell death protein 1 (PD-1) or expansion of the T-regulatory (Treg) cell subsets, work to balance tissue damage and viral clearance. TNF: tumour necrosis factor; CTL: cytotoxic T-lymphocyte; TFH: T-follicular helper; TGF: transforming growth factor.

Candidate Homo sapiens genes, from OCR of the figure and alias matching: TGFB1, TGFB2, TGFB3, IL10, PDCD1, CD79A, TNF, IFNA1, CCL11, CD4, CXCL1, CXCL2, CXCL10, CXCL9, CXCL6, CXCL11, CXCL5, CXCL14, CXCL3, CXCL8, PF4, PPBP, CXCL12, CXCL13
